NAD(+) biosynthesis in Burkholderia vietnamiensis (strain G4 / LMG 22486) (Burkholderia cepacia (strain R1808))

Class: Cofactor biosynthesis

Sub-pathway: nicotinate D-ribonucleotide from nicotinate
Step 1 of 1: Nicotinate phosphoribosyltransferase, gene pncB (Bcep1808_1020), UniProt A4JCM8, EC 6.3.4.21
  5-phospho-alpha-D-ribose 1-diphosphate + nicotinate + ATP + H2O = nicotinate beta-D-ribonucleotide + ADP + phosphate + diphosphate [RHEA:36163]
  Evidence for the pathway: by sequence model
